Automatic matches of the figure's words to Homo sapiens gene names (unchecked): LRP1, NLRP3, CASP1, IL6

Caption: Multifaceted roles of ApoE4-induced Glial dysfunction in Alzheimer’s disease pathology. (a) Interaction between Aβ and oxidative stress in AD pathology: This panel emphasizes the detrimental effects of Aβ aggregation on oxidative stress in APoE4+ microglia. The presence of amyloid plaques generates excessive reactive oxygen species (ROS) in ApoE4+ microglia, which damage mitochondria and exacerbate oxidative stress in the brain. This promotes further Aβ aggregation and increases neurotoxicity, establishing a vicious cycle of neuronal damage and plaque accumulation. (b) Role of the NLRP3 inflammasome in neuroinflammation: This panel outlines the molecular pathways linking ApoE4 to inflammasome activation in microglia. Inflammatory stimuli activate the NF-κB signaling pathway, leading to the transcription of pro-inflammatory genes, including NLRP3 and pro-IL-1β. The NLRP3 inflammasome subsequently activates caspase-1 (CASP1), which converts pro-IL-1β into its active form, IL-1β. This perpetuates chronic neuroinflammation and contributes to neuronal damage. (c) Lipid metabolism dysfunction and impaired Aβ clearance: This panel illustrates how ApoE4-driven lipid metabolism dysfunction prevents astrocytes and microglia from maintaining homeostasis. Disrupted interactions with lipid transport receptors, such as LDL receptor-related protein 1 (LRP1), lead to intracellular lipid accumulation, compromising cellular integrity and reducing Aβ clearance. This dysfunction aggravates amyloid plaque buildup and neuronal degeneration. (d) Comparison of healthy and dysfunctional microglia in phagocytic capacity: Healthy microglia support tissue homeostasis by effectively phagocytizing Aβ and releasing anti-inflammatory cytokines like TGF-β, IL-4, and IL-10, aiding tissue repair. In contrast, ApoE4-expressing microglia demonstrate lower phagocytic activity, resulting in the accumulation of Aβ and cellular debris. Simultaneously, they secrete pro-inflammatory cytokines, including TNF-α, IL-1β, and IL-6, which promote chronic inflammation and neurodegeneration
Paper: From Genetics to Neuroinflammation: The Impact of ApoE4 on Microglial Function in Alzheimer’s Disease. Daniela Dias, et al. Cells. 2025 Feb;14(4). PMC11853365, F1
Pathway figure: Multifaceted roles of ApoE4-induced Glial dysfunction in Alzheimer’s disease pathology
